Cell Junctions;Cytosol;Nucleoplasm
Organism: Homo sapiens
Source: HPA subcellular, additional location

Members (2):
1. MRPL46, RPUSD1